Crosstalk of Hippo signal pathway with other signaling pathways to regulate YAP1
Targeting the Hippo/YAP1 signaling pathway in hepatocellular carcinoma: From mechanisms to therapeutic drugs (Review). Shenghao Li, et al. Int J Oncol. 2024 Sep;65(3). PMC11302957, F3

Crosstalk of Hippo signal pathway with other signaling pathways to regulate YAP1. When Hippo signaling is active, MST1/2 kinase phosphorylates the SAV1 complex, which then activates LATS1/2 and its regulatory protein MOB1/2 complex. Subsequently, LATS1/2 phosphorylates YAP1 at a highly conserved residue within a specific sequence. Phosphorylation at Ser-127 promotes cytoplasmic retention of YAP1, while phosphorylation at Ser-397 induces degradation. In the absence of Hippo pathway activity, YAP1 is dephosphorylated and translocates into the nucleus. There, YAP1 binds to and activates TEAD transcription factors, promoting the expression of genes such as CTGF and CYR61. The Wnt, MAPK, PI3K, EMT, Notch, EGFR, TNF, cAMP and HGF/c-MET signaling pathways affect the expression of YAP1 in tumor cells. X indicates inhibition. YAP1, yes-associated protein 1; MST1/2, mammalian STE20-like 1/2; SAV1, salvador homologue 1; LATS1/2, large tumor suppressor 1/2; TEAD, TEA domain family member; MOB1, MOB kinase activator 1; CTGF, connective tissue growth factor; CYR61, cysteine-rich angiogenic inducer 61; EMT, epithelial mesenchymal transition; HGF, hepatocyte growth factor; cAMP, cyclic adenosine monophosphate

Text mining of the figure suggests these Homo sapiens genes: FZD2, PDCD10, EGFR, HGF, RSPO2, RDH5, MST1, SAV1, PDK1, LATS1, MTOR, YAP1, SIX4
